Reaction: water (CHEBI:15377) + NAD(1-) (CHEBI:57540) => hydron (CHEBI:15378) + nicotinamide (CHEBI:17154) + cyclic ADP-ribose(2-) (CHEBI:73672)

Catalytic residues:
- Phe198 (Phe174 in PDB 1r16 chain A, CATH 3.40.50.720): hydrophobic interaction
- Glu203 (Glu179 in PDB 1r16 chain A, CATH 3.40.50.720): covalent catalysis, covalently attached, nucleophile
- Glu122 (Glu98 in PDB 1r16 chain A, CATH 3.40.50.720): electrostatic stabiliser

Mechanism proposal 1 (rating 3 of 3): Glu203 nucleophilically attacks the ribose C1' which nicotinamide attached to. The nucleophilic attack eliminates the nicotinamide and leads to the formation of a Glu179-R5P intermediate. N1 of purine group then acts as a nucleophile to attack the ester bond between Glu203 and ribose, resulting in cyclisation to form cADPR. Glu122 provides stabilisation of hydrolysis at ribose C1' by Glu203.
Step 1. 
Chemical components: intramolecular nucleophilic substitution, bimolecular nucleophilic substitution
References: (PMID:10521467); (PMID:15016363); (PMID:19640843)

The enzyme is ADP-ribosyl cyclase (EC 3.2.2.6), M-CSA entry 607. Reference protein:  (P29241) of Aplysia californica (California sea hare).
ADP-ribosyl cyclase catalyses the elimination of nicotinamide from NAD and cyclisation of cADPR. It has been identified in many organisms from microbes to mammals. The product from this enzyme, cADPR, is a second messenger in cellular calcium signalling pathways and it regulates the concentration of calcium ions in a variety of mammalian and non-mammalian cell types.
